HST4
Saccharomyces cerevisiae S288C, Gene Ontology annotations (SGD)

Regulator gene: S000002599, NAD-dependent histone deacetylase HST4

Targets (1):
- HHT1 (S000000214), histone H3: target of histone deacetylase activity, NAD-dependent, direct assay, PMID 21401809
